Pathway figure: In HF, SERCA2a is a vital target regulated by Lut for effective cardiomyocyte contraction and relaxation
Paper: Luteolin: A Flavonoid that Has Multiple Cardio-Protective Effects and Its Molecular Mechanisms. Yuanyuan Luo, et al. Front Pharmacol. 2017;8:692. PMC5635727, F3
Candidate Homo sapiens genes, from OCR of the figure and alias matching: PLN, SUMO1, MST1

Caption: In HF, SERCA2a is a vital target regulated by Lut for effective cardiomyocyte contraction and relaxation. Inhibition of SERCA2a activity markedly abolishes Lut-induced benefits in vitro and in vivo. Autophagy is a self-protection response to stress in HF. Lut up-regulates autophagy through MST1 inhibition, alleviating post-infarction cardiac dysfunction and enhancing autophagic flux in the neonatal cardiomyocytes after hypoxia. Lut protects against cardiac fibrosis and hypertrophy by blocking the Ang II-TGFβ1 signaling pathway, and suppressing expression of TGFβ1.
